Drug: Meglutol (USAN/INN)
KEGG drug D04897

Properties
Formula: C6H10O5
Exact mass: 162.0528
Mol weight: 162.14

Efficacy
Antihyperlipidemic

Classification
Anatomical Therapeutic Chemical (ATC) classification > C CARDIOVASCULAR SYSTEM > C10 LIPID MODIFYING AGENTS > C10A LIPID MODIFYING AGENTS, PLAIN > C10AX Other lipid modifying agents > C10AX05 Meglutol

Comment
Same as: C03761
ATC code: C10AX05

Cross-references
CAS: 503-49-1
PubChem: 47206661
ChEBI: 16831
PDB-CCD: MAH[PDBj]
LigandBox: D04897
NIKKAJI: J6.212J
